Organism: Mycobacterium leprae (strain TN)

Sub-pathway: pyridoxine 5'-phosphate from D-erythrose 4-phosphate
Step 3 of 5: Putative phosphoserine aminotransferase, gene serC (ML2136), UniProt O33062, EC 2.6.1.52
  O-phospho-L-serine + 2-oxoglutarate = 3-phosphooxypyruvate + L-glutamate [RHEA:14329]
  4-(phosphooxy)-L-threonine + 2-oxoglutarate = (R)-3-hydroxy-2-oxo-4-phosphooxybutanoate + L-glutamate [RHEA:16573]
  Cofactors: pyridoxal 5'-phosphate
  Location: Cytoplasm
  Evidence for the pathway: by sequence model

Pathway: pyridoxine 5'-phosphate biosynthesis (cofactor biosynthesis) in Mycobacterium leprae (strain TN).
